ZDB-PUB-180707-1
Organism: Danio rerio
Type: Gene Ontology causal activity model

Steps, upstream to downstream:
1. activity of wwtr1 [PMID 29976931]
   is causally upstream of or within step 2 (vasculature development) [PMID 29976931]
2. vasculature development
   results in development of: ocular blood vessel [PMID 29976931]
3. activity of yap1 [PMID 29976931]
   is causally upstream of or within step 4 (vasculature development) [PMID 29976931]
4. vasculature development
   results in development of: ocular blood vessel [PMID 29976931]
5. activity of wwtr1 [PMID 29976931]
   is causally upstream of or within step 6 (vasculature development) [PMID 29976931]
6. vasculature development
   results in development of: cranial blood vessel [PMID 29976931]
7. activity of wwtr1 [PMID 29976931]
   is causally upstream of or within step 8 (vasculogenesis) [PMID 29976931]
8. vasculogenesis
   occurs in: posterior caudal vein [PMID 29976931]
9. activity of yap1 [PMID 29976931]
   is causally upstream of or within step 10 (vasculature development) [PMID 29976931]
10. vasculature development
   results in development of: cranial blood vessel [PMID 29976931]
11. activity of yap1 [PMID 29976931]
   is causally upstream of or within step 12 (vasculogenesis) [PMID 29976931]
12. vasculogenesis
   occurs in: posterior caudal vein [PMID 29976931]
Other statements:
- cranial blood vessel
- molecular_function
- ocular blood vessel
- posterior caudal vein
- vasculature development
- vasculogenesis
- wwtr1
- yap1

Gene products: wwtr1, yap1